Pathway: lipid IV(A) biosynthesis
Organism: Burkholderia mallei (strain NCTC 10229)

Class: Glycolipid biosynthesis

Sub-pathway: lipid IV(A) from (3R)-3-hydroxytetradecanoyl-[acyl-carrier-protein] and UDP-N-acetyl-alpha-D-glucosamine
Step 1 of 6: Acyl-[acyl-carrier-protein]--UDP-N-acetylglucosamine O-acyltransferase, gene lpxA (BMA10229_A3268), UniProt A2SB85, EC 2.3.1.129
  a (3R)-hydroxyacyl-[ACP] + UDP-N-acetyl-alpha-D-glucosamine = a UDP-3-O-[(3R)-3-hydroxyacyl]-N-acetyl-alpha-D-glucosamine + holo-[ACP] [RHEA:67812]
  Location: Cytoplasm
  Function: Involved in the biosynthesis of lipid A, a phosphorylated glycolipid that anchors the lipopolysaccharide to the outer membrane of the cell.
  Evidence for the pathway: by sequence model
Step 2 of 6: UDP-3-O-acyl-N-acetylglucosamine deacetylase, gene lpxC (BMA10229_A1323), UniProt A2S5T7, EC 3.5.1.108
  a UDP-3-O-[(3R)-3-hydroxyacyl]-N-acetyl-alpha-D-glucosamine + H2O = a UDP-3-O-[(3R)-3-hydroxyacyl]-alpha-D-glucosamine + acetate [RHEA:67816]
  Cofactors: Zn(2+)
  Function: Catalyzes the hydrolysis of UDP-3-O-myristoyl-N-acetylglucosamine to form UDP-3-O-myristoylglucosamine and acetate, the committed step in lipid A biosynthesis.
  Evidence for the pathway: by sequence model
